EC 2.1.1.296: methyltransferase cap2 (BRENDA)
Reaction: S-adenosyl-L-methionine + a 5'-(N7-methyl 5'-triphosphoguanosine)-(2'-O-methyl-ribonucleotide)-(ribonucleotide)-[mRNA] = S-adenosyl-L-homocysteine + a 5'-(N7-methyl 5'-triphosphoguanosine)-(2'-O-methyl-ribonucleotide)-(2'-O-methyl-ribonucleotide)-[mRNA]
Class: Transferases > Transferring one-carbon groups > Methyltransferases
Synonyms: AFT, cap2, cap2-MTase, CMTr2, FLJ11171, FTSJD1, hMTr2, mRNA (nucleoside-2'-O)-methyltransferase, MT48, MT57, MTR2, TbMT48, TbMT57
MetaCyc pathways: mRNA capping II

Arhin, G.K.; Li, H.; Ullu, E.; Tschudi, C. A protein related to the vaccinia virus cap-specific methyltransferase VP39 is involved in cap 4 modification in Trypanosoma brucei (2006), RNA, 12, 53-62.
Organisms: Trypanosoma brucei
Protein: Tb09.211.3130 (Q38DJ3)
Function: evolution (MT57 homologs are only found in trypanosomatid protozoa that have a cap 4 structure and in poxviruses, of which vaccinia virus is a prototype, TbMT48 or TbMT57 are two protein components of the cap 4 biosynthetic machinery); malfunction (downregulation by RNAi or genetic ablation of TbMT57 result in the accumulation of SL RNA missing 2'-O-methyl groups at positions +3 and +4 and thus bearing a cap 2 rather than a cap 4. Genetic ablation of MT57 results in viable cells with no apparent defect in SL RNA transsplicing, suggesting that MT57 is not essential or that trypanosomes have developed alternate mechanisms to counteract the absence of this protein); physiological function (the enzyme is involved in formation of the cap 4 structure, a cap structure of the SL RNA unique in eukaryotes with 4 nucleotides after the cap carrying a total of seven methyl groups. Modifications at the +3 and +4 positions are important for binding to the nuclear cap-binding complex, but MT57 is not essential. The Trypanosoma brucei cap binding complex can distinguish between a cap 4 and an m7G structure and it has a much higher affinity for the cap 4 substrate)
Localisation: nucleus
Variants: K266A (site-directed mutagenesis, partly complements the enzyme defective mtant MT57-/- cells); genetic ablation of MT57 is compatible with cell viability and leads to the accumulation of SL RNA with a cap structure defective at positions +3 and +4.. Transsplicing utilization of the SL RNA is not detectably affected in mt57-/- cells, analysis of the SL cap structure in mt57-/- cells, overview; W62D/G63D/Q64D (site-directed mutagenesis, partly complements the enzyme defective mtant MT57-/- cells)
Subunits: x * 57000, SDS-PAGE
Molecular weight: 57000 Da (x * 57000, SDS-PAGE)
Cloning: the mt57-/- mutant cells are complemented with the triple MT57 mutant W62D/G63D/Q64D and with MT57 containing the K266A mutation, both mutants do not reestablish the +5 primer extension stop to wild-type levels
Names used: MT57; TbMT57

Arhin, G.; Ullu, E.; Tschudi, C. 2'-O-Methylation of position 2 of the trypanosome spliced leader cap 4 is mediated by a 48 kDa protein related to vaccinia virus VP39 (2006), Mol. Biochem. Parasitol., 147, 137-139.
Organisms: Trypanosoma brucei
Protein: Tb11.02.2500 (Q385S9)
Natural substrates and products: a conventional 5'-terminal structure of eukaryotic mRNAs consists of a 7-methylguanosine (m7G) moiety linked to the first transcribed nucleotide by a 5' to 5' triphosphate bridge resulting in the structure m7GpppN, which is referred to as cap 0, and most often the first and second transcribed nucleotide carry 2'-O-methyl groups (cap 1 and cap 2 structures, respectively). The cap2 methyltransferase, EC 2.1.1.296 transfers the methyl group to the second nucleotide. In contrast, four nucleotides adjacent to the m7G cap are methylated at the SL RNA 5' end to generate a cap 4 structure: m7G-ppp-N6,N6,2'-O-trimethyladenosine-p-2'-O-methyladenosine-p-2'-O-methylcytosine-p-N3,2'-O-methyluridine. The cap 4 structure seems to be restricted to the family Trypanosomatidae
Substrates and products: the enzyme builds the cap 4 structure, usage of an assay with digestion with ribonuclease T2, to monitor the presence of 2'-O-modifications at positions +1 to +4 of the SL sequence; S-adenosyl-L-methionine + a 5'-(N7-methyl 5'-triphosphoguanosine)-(2'-O-methyl-purine-ribonucleotide)-(ribonucleotide)-[mRNA] -> S-adenosyl-L-homocysteine + a 5'-(N7-methyl 5'-triphosphoguanosine)-(2'-O-methyl-purine-ribonucleotide)-(2'-O-methyl-ribonucleotide)-[mRNA]
Cofactors: S-adenosyl-L-methionine (binding domain structure, overview)
Function: evolution (the enzyme shows significant sequence and structural similarities to vaccinia virus VP39, another cap-specific RNA 2'-O-methyltransferase. TbMT48 or TbMT57 are two protein components of the cap 4 biosynthetic machinery); malfunction (an observed defect in cap 4 modification is a specific effect of MT48 ablation); enzyme MT48 structural modeling using the VP39 crystal structure as a template, TbMT48 domains involved in S-adenosyl-methionine and cap binding, overview; physiological function (TbMT48 or TbMT57 are two protein components of the cap 4 biosynthetic machinery. The enzymes involved in cap 4 biogenesis, TbMT48 and TbMT57, are encoded by non-essential genes, considering that the SL cap 4 structure is a crucial determinant for trans-splicing competence of the SL RNA)
Variants: silencing of TbMT48 mRNA by RNAi downregulation does not produce a lethal phenotype, as MT48-RNAi trypanosomes remain viable even after 10 days of tetracycline induction, generation of MT48 KO clonal cell lines by homologous recombination with PCR-generated cassettes. An observed defect in cap 4 modification, specific for MT48 ablation, can be complemented by reintroduction of a copy of the MT48 gene into mt48-/- cells
Subunits: x * 48000, SDS-PAGE
Molecular weight: 48000 Da (x * 48000, SDS-PAGE)
Cloning: primer extension analysis, functional expression observed of the MT48 gene tagged at the C-terminus with an HA epitope in mt48-/- cells
Names used: MT48; TbMT48

Werner, M.; Purta, E.; Kaminska, K.; Cymerman, I.; Campbell, D.; Mittra, B.; Zamudio, J.; Sturm, N.; Jaworski, J.; Bujnicki, J. 2'-O-ribose methylation of cap2 in human: function and evolution in a horizontally mobile family (2011), Nucleic Acids Res., 39, 4756-4768.
Organisms: Homo sapiens
Protein: CMTR2 (Q8IYT2) (gene FTSJD1 or HMTR2)
Natural substrates and products: hMTr2 protein transfers a methyl group from S-adenosylmethionine to the 2'-O-ribose of the second nucleotide of messenger RNA and small nuclear RNA; S-adenosyl-L-methionine + a 5'-(N7-methyl 5'-triphosphoguanosine)-(2'-O-methyl-purine-ribonucleotide)-(ribonucleotide)-[mRNA] -> S-adenosyl-L-homocysteine + a 5'-(N7-methyl 5'-triphosphoguanosine)-(2'-O-methyl-purine-ribonucleotide)-(2'-O-methyl-ribonucleotide)-[mRNA]
Substrates and products: the recombinant enzyme produces a RNase T2-resistant RNA fragment, cap012, from cap01-RNA, but shows no activity with a purified BAP protein. Only a subset of labeled RNA molecules that has GpppG incorporated during transcription is a substrate for hMTr2. hMTr2 recognizes TMG-capped snRNAs in vitro
Cofactors: S-adenosyl-L-methionine (the N-terminal RFM domain has a conserved S-adenosyl-L-methionine-binding site (motifs I-III))
Activators (+): CapG (the hMTr2 MTase activity is dependent on the presence of capG); neither N7 methylation of the guanosine cap nor 2'-O-ribose methylation of the first transcribed nucleotide are required for hMTr2, but the presence of cap1 methylation increases hMTr2 activity
Function: evolution (the enzyme belongs to the Rossmann-fold MTase (RFM) family, hMTr1 and hMTr2 are paralogues forming a subfamily with higher eukaryotic and viral members, minimum evolution tree of homologues of known 2'-O-ribose mRNA cap MTases, overview); FTSJD1, the candidate hMTr2, is composed of two RFM domains, sequence comparisons, and has a K-D-K active site. Each residue of the K-D-K triad is essential for the activity of the enzyme; physiological function (the 5' cap of human messenger RNA consists of an inverted 7-methylguanosine linked to the first transcribed nucleotide by a unique 5'-5' triphosphate bond followed by 2'-O-ribose methylation of the first and often the second transcribed nucleotides, likely serving to modify efficiency of transcript processing, translation and stability. Cap2 methylates the ribose of the second transcribed nucleotide. Relationship to other cap-modifying enzymes, overview)
Localisation: cytosol; localization of hMTr2 assayed in situ by immunostaining of epitope-tagged protein; nucleus
Variants: mutants of the K-D-K triad active site residues exchanged for alanine are all cataltyically inactive
Cloning: gene HMTR2 or FTSJD1, phylogenetic tree, functional overexpression of the cap2 MTase hMTr2 and of c-myc-tagged enzyme in MCF7 cells
Names used: cap2; cap2-MTase; hMTr2

Smietanski, M.; Werner, M.; Purta, E.; Kaminska, K.; Stepinski, J.; Darzynkiewicz, E.; Nowotny, M.; Bujnicki, J. Structural analysis of human 2'-O-ribose methyltransferases involved in mRNA cap structure formation (2014), Nat. Commun., 5, 3004.
Organisms: Homo sapiens
Protein: CMTR2 (Q8IYT2) (gene CMTR2)
Natural substrates and products: S-adenosyl-L-methionine + a 5'-(N7-methyl 5'-triphosphoguanosine)-(2'-O-methyl-purine-ribonucleotide)-(ribonucleotide)-[mRNA] -> S-adenosyl-L-homocysteine + a 5'-(N7-methyl 5'-triphosphoguanosine)-(2'-O-methyl-purine-ribonucleotide)-(2'-O-methyl-ribonucleotide)-[mRNA]
Cofactors: S-adenosyl-L-methionine (cofactor binding by CMTr2 is essential for the binding of RNA, residues K74, L77, W85, T89, K307, H142, and E145 are involved)
Function: malfunction (the substitutions of residues S78, H86 and Q113 only mildly affect RNA binding and catalysis, so they are not essential for CMTr2 MTase activity); metabolism (the 5' cap of human messenger RNA contains 2'-O-methylation of the first and often second transcribed nucleotide that is important for its processing, translation and stability. Enzyme responsible for the methylations are CMTr1 and CMTr2, respectively); structural analysis of human 2'-O-ribose methyltransferases involved in mRNA cap structure formation, homology modeling of the CMTr2 catalytic domain bound to its target using the crystal structure of CMTr1 catalytic domain, overview. CMTr2 is divided into two parts: the amino-terminal part with the catalytic RFM domain (CMTr21-430) and the C-terminal part with the non-catalytic RFM domain (CMTr2430-770). The single domains of CMTr2 do not bind the substrate and do not exhibit any cap MTase activity alone or when mixed together as separately purified chains. Thus, CMTr2 requires both RFM domains in a single polypeptide chain for substrate binding and methylation. Residues K74, L77, W85, T89, K307, H142, and E145 are involved in RNA binding and catalysis, while residues residues S78, H86 and Q113 are not important
Variants: E145A (site-directed mutagenesis, the mutant shows strongly affected RNA binding and catalytic activity); H142A (site-directed mutagenesis, the mutant shows strongly affected RNA binding and catalytic activity); K307A (site-directed mutagenesis, the mutant shows strongly affected RNA binding and catalytic activity); K74A (site-directed mutagenesis, the mutant shows strongly affected RNA binding and catalytic activity); L77A (site-directed mutagenesis, the mutant shows strongly affected RNA binding and catalytic activity); the substitutions of residues S78, H86 and Q113 only mildly affect RNA binding and catalysis, so they are not essential for CMTr2 MTase activity; T89A (site-directed mutagenesis, the mutant shows strongly affected RNA binding and catalytic activity); W85A (site-directed mutagenesis, the mutant shows strongly affected RNA binding and catalytic activity)
Subunits: CMTr2 is divided into two parts: the amino-terminal part with the catalytic RFM domain (CMTr21-430) and the C-terminal part with the non-catalytic RFM domain (CMTr2430-770). The single domains of CMTr2 do not bind the substrate and do not exhibit any cap MTase activity alone or when mixed together as separately purified chains. Thus, CMTr2 requires both RFM domains in a single polypeptide chain for substrate binding and methylation
Cloning: gene CMTR2, recombinant overexpression of wild-type and mutant enzymes in HEK-293 cells
Names used: AFT; cap2-MTase; CMTr2; FLJ11171; FTSJD1; hMTr2

Sun, J.; Zhao, Y.; McGreal, R.; Cohen-Tayar, Y.; Rockowitz, S.; Wilczek, C.; Ashery-Padan, R.; Shechter, D.; Zheng, D.; Cvekl, A. Pax6 associates with H3K4-specific histone methyltransferases Mll1, Mll2, and Set1a and regulates H3K4 methylation at promoters and enhancers (2016), Epigenetics Chromatin, 9, 37 .
Organisms: Mus musculus
Protein: Cap2 (Q9CYT6)
Function: physiological function (enzyme Cap2 expression is regulated by Pax6, a key regulator of the entire cascade of ocular lens formation through specific binding to promoters and enhancers of batteries of target genes)
Expression: down-regulated (the shRNA-mediated knockdown of transcription factor Pax6 reveals downregulation of a set of direct target genes, including Cap2, Farp1, Pax6, Plekha1, Prox1, Tshz2, and Zfp536)
Source tissue: alphaTN4 cell; cell culture (cultured lens cell); lens
Cloning: gene cap2, quantitative RT-PCR expression analysis
Names used: cap2

Haussmann, I.U.; Wu, Y.; Nallasivan, M.P.; Archer, N.; Bodi, Z.; Hebenstreit, D.; Waddell, S.; Fray, R.; Soller, M. CMTr cap-adjacent 2-O-ribose mRNA methyltransferases are required for reward learning and mRNA localization to synapses (2022), Nat. Commun., 13, 1209.
Organisms: Drosophila melanogaster
Natural substrates and products: S-adenosyl-L-methionine + a 5'-(N7-methyl 5'-triphosphoguanosine)-(2'-O-methyl-ribonucleotide)-(ribonucleotide)-[mRNA] -> S-adenosyl-L-homocysteine + a 5'-(N7-methyl 5'-triphosphoguanosine)-(2'-O-methyl-ribonucleotide)-(2'-O-methyl-ribonucleotide)-[mRNA]
Cofactors: S-adenosyl-L-methionine
Function: malfunction (enzyme-deficient mutant flies are viable and fertile as single and double mutants, exhibiting a slightly reduced survival to adulthood after hatching from the egg, and reduced climbing activity in negative geotaxis assays. In addition, isoform CMTr1 mutants, and to a greater extent isoform CMTr2 mutants, have reduced numbers of synapses at neuromuscular junctions of third instar larvae); physiological function (enzyme-mediated mRNA cap 2'-O-ribose methylation is required for reward learning in Drosophila)
Expression: up-regulated (there are elevated isoform CMTr1 levels during early embryogenesis and a peak of both isoforms CMTr1 and CMTr2 in prepupae)
Localisation: nucleus
Source tissue: brain; embryo; nervous system; ovary; testis (high expression of isoform CMTr2); trachea (high expression of isoform CMTr2)
Cloning: expressed in S2 cells
Names used: CMTr cap-adjacent 2'-O-ribose mRNA methyltransferase; CMTr1 (isoform); CMTr2 (isoform)